solute carrier family 36 (proton-coupled amino acid transporter)
KEGG ortholog K14209
Symbol: SLC36A, PAT

Pathways:
- Autophagy - yeast (map04138)
- Lysosome (map04142)
- Protein digestion and absorption (map04974)

Diseases:
- Iminoglycinuria (H00905)
- Hyperglycinuria (H01304)

Functional classification:
- KEGG Orthology (KO) > Brite Hierarchies > Protein families: genetic information processing > Membrane trafficking
- KEGG Orthology (KO) > Brite Hierarchies > Protein families: signaling and cellular processes > Transporters
- Membrane trafficking > Autophagy > Other autophagy associated proteins > Others
- Transporters > Solute carrier family (SLC) > SLC36: Proton-coupled amino acid transporter

Genes in model organisms:
- Homo sapiens (human): SLC36A4, SLC36A2, SLC36A1, SLC36A3
- Mus musculus (house mouse): Slc36a3, Slc36a1, Slc36a4, Slc36a2
- Drosophila melanogaster (fruit fly): acs, CG13384, CG16700, 3L:<11025561..>11027332 CG32079, CG32081, path, CG43693, CG4991, CG7888, CG8785
- Caenorhabditis elegans (nematode): skat-1, slc-36.4, slc-36.2, slc-36.1
- Saccharomyces cerevisiae (budding yeast): AVT3, AVT4
- Arabidopsis thaliana (thale cress): AT2G42005, ANT1, AT4G38250, AT5G65990
- Rattus norvegicus (rat): Slc36a1, Slc36a2, Slc36a3, Slc36a4
- Danio rerio (zebrafish): slc36a4, slc36a1
- Schizosaccharomyces pombe (fission yeast): avt3
- Oryza sativa japonica (Japanese rice): 4330274, 4334572, 4336684, 4342775

Cross-references:
- GO: 0015171
- TC: 2.A.18.7 2.A.18.8

References:
- Broer S. Amino acid transport across mammalian intestinal and renal epithelia. Physiol Rev 88:249-86 (2008) doi:10.1152/physrev.00018.2006
- Russnak R et al. A family of yeast proteins mediating bidirectional vacuolar amino acid transport. J Biol Chem 276:23849-57 (2001) doi:10.1074/jbc.M008028200
